Kinase or kinase group: EphA4 (Eph receptor A4)
Organism: Mus musculus
Source: Phospho.ELM

Substrates and sites (1):
- Epha4 (Eph receptor A4): Y928 DWLQAIKMDRYKDNFTAAGYT; PMID 14742708
